Type: protein
Organism: Homo sapiens

Targets:
1. [this protein] up-regulates ROS (stimulus). PMID 17237347
2. [this protein] is a component of Phagocyte NADPH oxidase complex (complex). PMID 37263099
3. [this protein] up-regulates the quantity of superoxide (small molecule) by chemical modification. PMID 17237347

Regulator: CYBB
Identifier: P04839
Protein name: NADPH oxidase 2